# Ghrhr
Organism: Mus musculus
Protein name: Growth hormone-releasing hormone receptor

Ligands in cell-cell communication lists:
1. Ghrh (Somatoliberin): listed by Baccin 2020, Cain 2020, CellChatDB v2, CellTalkDB, ConnectomeDB2025, LIANA mouse consensus, NicheNet v1, OmniPath ligrecextra, Skelly 2018, Yuzwa 2016; GHRH signalling; secreted signaling; inferred from the human pair; stimulation; secreted ligand; curators' verdict: not expressed; PMID 26917260, 27777568, 1333056, 7680413, 34599099, 10537133, 33060564
2. Ghrl (Appetite-regulating hormone): listed by Baccin 2020, Cain 2020, LIANA mouse consensus, NicheNet v1, OmniPath ligrecextra, Skelly 2018, Yuzwa 2016; predicted; secreted ligand; curators' verdict: not expressed; PMID 10461027
3. Adcyap1 (Pituitary adenylate cyclase-activating polypeptide): listed by NicheNet v1; predicted
4. Adm (Pro-adrenomedullin): listed by NicheNet v1; predicted
5. Adm2 (Protein ADM2): listed by NicheNet v1; predicted
6. Avp (Vasopressin-neurophysin 2-copeptin): listed by NicheNet v1; predicted
7. Calca (Calcitonin gene-related peptide 1): listed by NicheNet v1; predicted
8. Calcb (Calcitonin gene-related peptide 2): listed by NicheNet v1; predicted
9. Cga (Glycoprotein hormones alpha chain): listed by NicheNet v1; predicted
10. Crh (Corticotropin-releasing hormone): listed by NicheNet v1; predicted
11. Fshb (Follitropin subunit beta): listed by NicheNet v1; predicted
12. Gcg (Pro-glucagon): listed by NicheNet v1; predicted
13. Gip (Gastric inhibitory polypeptide): listed by NicheNet v1; predicted
14. Iapp (Islet amyloid polypeptide): listed by NicheNet v1; predicted
15. Insl3 (Insulin-like 3): listed by NicheNet v1; predicted
16. Lhb (Lutropin subunit beta): listed by NicheNet v1; predicted
17. Nps (Neuropeptide S): listed by NicheNet v1; predicted
18. Pomc (Pro-opiomelanocortin): listed by NicheNet v1; predicted
19. Pth (Parathyroid hormone): listed by NicheNet v1; predicted
20. Pth2 (Tuberoinfundibular peptide of 39 residues): listed by NicheNet v1; predicted
21. Pthlh (Parathyroid hormone-related protein): listed by NicheNet v1; predicted
22. Rln1 (Prorelaxin 1): listed by NicheNet v1; predicted
23. Rln3 (Relaxin-3): listed by NicheNet v1; predicted
24. Sct (Secretin): listed by NicheNet v1; predicted
25. Tshb (Thyrotropin subunit beta): listed by NicheNet v1; predicted
26. Vip (VIP peptides): listed by NicheNet v1; predicted